A drug group

[Class]
* Antineoplastic
* DG01918  Tyrosine kinase inhibitor

The drug group described above: Rebastinib
KEGG drug group DG01368

[Members]
* D10334  Rebastinib (USAN)
* D10399  Rebastinib Tosylate (USAN)
